Organism: Danio rerio

Ligands in cell-cell communication lists:
aplp1: listed by ConnectomeDB2025; inferred from the human pair; PMID 34958801
aplp2: listed by ConnectomeDB2025; inferred from the human pair; PMID 34958801
appb: listed by ConnectomeDB2025; PMID 34958801
ptprga: listed by ConnectomeDB2025; inferred from the human pair; PMID 20133774

Receptor: cntn5
Protein name: Contactin-5